MNXR104785: Carnitine O-palmitoyltransferase

Reaction: (9Z,12Z,15Z,18Z,21Z)-tetracosapentaenoyl-CoA (MNXM1104016) + (R)-carnitine (MNXM1105737) = CoA (MNXM727276) + Tetracosapentaenoyl carnitine (MNXM9139)
Mass and charge balanced.
Compounds:
- (9Z,12Z,15Z,18Z,21Z)-tetracosapentaenoyl-CoA (MNXM1104016; chebi:74083), C45H68N7O17P3S, charge -4, SMILES CC/C=C\C/C=C\C/C=C\C/C=C\C/C=C\CCCCCCCC(=O)SCCNC(=O)CCNC(=O)[C@H](O)C(C)(C)COP(=O)([O-])OP(=O)([O-])OC[C@H]1O[C@@H](N2C=NC3=C2N=CN=C3N)[C@H](O)[C@@H]1OP(=O)([O-])[O-]
- (R)-carnitine (MNXM1105737; chebi:16347), C7H15NO3, charge 0, SMILES C[N+](C)(C)C[C@H](O)CC(=O)[O-]
- CoA (MNXM727276; chebi:57287), C21H32N7O16P3S, charge -4, SMILES CC(C)(COP(=O)([O-])OP(=O)([O-])OC[C@H]1O[C@@H](N2C=NC3=C2N=CN=C3N)[C@H](O)[C@@H]1OP(=O)([O-])[O-])[C@@H](O)C(=O)NCCC(=O)NCCS
- Tetracosapentaenoyl carnitine (MNXM9139; biggM:tetpent3crn), C31H51NO4, charge 0, SMILES CCC=CCC=CCC=CCC=CCC=CCCCCCCCC(=O)OC(CC(=O)[O-])C[N+](C)(C)C

The same reaction in each source database:
- BiGG TETPENT3CPT1 (Carnitine O-palmitoyltransferase): Coenzyme A + Tetracosapentaenoyl carnitine = L-Carnitine + Tetracosapentaenoyl coenzyme A, n-3
- BiGG TETPENT3CPT2 (Carnitine transferase): L-Carnitine + Tetracosapentaenoyl coenzyme A, n-3 = Coenzyme A + Tetracosapentaenoyl carnitine
